Phenylephrine
Capra hircus, Comparative Toxicogenomics Database, MeSH D010656

Effects on cell and tissue processes:
- Phenylephrine results in increased vasoconstriction, in Mesenteric Artery, Superior (PMID 27756951)
- Prazosin inhibits the reaction [Phenylephrine results in increased vasoconstriction], in Mesenteric Artery, Superior (PMID 27756951)
